Reaction catalysed:
- 1-hydroxy-2-naphthoate + O2 = (3Z)-4-(2-carboxyphenyl)-2-oxobut-3-enoate + H(+)
Rhea reactions: 1-hydroxy-2-naphthoate + O2 = (3Z)-4-(2-carboxyphenyl)-2-oxobut-3-enoate + H(+) (RHEA:14749)
Cofactors recorded on its proteins: Fe(2+) (1)

Swiss-Prot proteins (1 in 1 organisms):
- Nocardioides sp. (strain KP7): phdI (O24721)

This is EC 1.13.11.38, 1-hydroxy-2-naphthoate 1,2-dioxygenase.
Other names: 1-hydroxy-2-naphthoate-degrading enzyme; 1-hydroxy-2-naphthoic acid dioxygenase
Class: Oxidoreductases (EC 1.-.-.-) > Acting on single donors with incorporation of molecular oxygen (oxygenases). The oxygen incorporated need not be derived from O2 (EC 1.13.-.-) > With incorporation of two atoms of oxygen (EC 1.13.11.-)
Comments:
- Involved, with EC 4.1.2.34, in the metabolism of phenanthrene in bacteria.
